Nitrogen Metabolism in Escherichia coli 536
Subsystem of iECP_1309, a genome-scale metabolic model of Escherichia coli 536. It holds 9 reactions and 14 genes.

1. Allantoinase (ALLTN), EC 3.5.2.5
   Allantoin + H2O => Allantoate + H+  (cytosol)
   Genes: ECP_0572

2. NADH:flavorubredoxin oxidoreductase (NHFRBO), EC 1.7.1.14
   H+ + NADH + 2 Nitric oxide => H2O + Nitrous oxide + NAD+  (cytosol)
   Genes: ECP_2670 and ECP_2671

3. Nitrate reductase (Ubiquinol-8) (NO3R1bpp)
   Nitrate [periplasm] + Ubiquinol-8 [cytosol] => H2O [periplasm] + Nitrite [periplasm] + Ubiquinone-8 [cytosol]
   Genes: (ECP_2244 and ECP_2247) and ECP_2243 and ECP_2246 and ECP_2245

4. Nitrite Reductase (Ubiquinole-8, periplasm) (NTRIR3pp)
   2 H+ [periplasm] + Nitrite [periplasm] + 3 Ubiquinol-8 [cytosol] => 2 H2O [periplasm] + Ammonium [periplasm] + 3 Ubiquinone-8 [cytosol]
   Genes: ECP_4303 and ECP_4304 and ECP_4305 and ECP_4306

5. Nitrite Reductase (Menaquinole-8, periplasm) (NTRIR4pp)
   2 H+ [periplasm] + 3 Menaquinol 8 [cytosol] + Nitrite [periplasm] => 2 H2O [periplasm] + 3 Menaquinone 8 [cytosol] + Ammonium [periplasm]
   Genes: ECP_4303 and ECP_4304 and ECP_4305 and ECP_4306

6. Nitrate reductase (Menaquinol-8) (periplasm) (NO3R2bpp), EC 1.7.99.4
   Menaquinol 8 [cytosol] + Nitrate [periplasm] => H2O [periplasm] + Menaquinone 8 [cytosol] + Nitrite [periplasm]
   Genes: (ECP_2244 and ECP_2247) and ECP_2243

7. Nitric oxide dioxygenase (NODOx), EC 1.14.12.17
   NADH + 2 Nitric oxide + 2 O2 => H+ + NAD+ + 2 Nitrate  (cytosol)
   Genes: ECP_2554

8. Nitric oxide dioxygenase (NODOy), EC 1.14.12.17
   NADPH + 2 Nitric oxide + 2 O2 => H+ + NADP+ + 2 Nitrate  (cytosol)
   Genes: ECP_2554

9. Ureidoglycolate hydrolase (UGLYCH), EC 3.5.3.19, 3.5.1.116
   H2O + 2 H+ + (-)-Ureidoglycolate => CO2 + Glyoxylate + 2 Ammonium  (cytosol)
   Genes: ECP_0566